Automatic matches of the figure's words to Homo sapiens gene names (unchecked): LTF, ARSI, ALOX12

Caption: The figure represents arachidonic acid metabolism pathway from KEGG resource showing the metabolites that are downregulated in MG patients in response to prednisone treatment. The figure is a screen shot from, http://www.genome.jp/kegg-bin/show_pathway?map=map00590&show_description=show.
Paper: Serum Metabolomic Response of Myasthenia Gravis Patients to Chronic Prednisone Treatment. Manjistha Sengupta, et al. PLoS One. 2014;9(7):e102635. PMC4102553, F4
Pathway figure: Serum Metabolomic Response of Myasthenia Gravis Patients to Chronic Prednisone Treatment
